Octoxynol
Cricetulus griseus, Comparative Toxicogenomics Database, MeSH D017830

Effects on cell and tissue processes:
- Luteolin inhibits the reaction [Octoxynol results in decreased cellular metabolic process], in CHO Cells (PMID 39216304)
- Octoxynol results in decreased cellular metabolic process, in CHO Cells (PMID 39216304)
